CYP2E1 (Homo sapiens): relations recorded in Comparative Toxicogenomics Database
Gene-to-gene relations here were derived automatically, often by joining two papers through a shared chemical. They need not mean that one gene acts on the other.

CYP2E1 catalyses a step that follows the step catalysed by ADH1B [PMID 8627510, 10826103, 12726989, 15499379]; ADH1C [PMID 10826103, 15138216]; ADH4 [PMID 10826103, 19182438]; ALDH2 [PMID 10826103, 10940605]; CES1 [PMID 3342084, 5013373, 7206363, 9144407, 16837570, 16858120 and 7 more]; CGA [PMID 10826103, 22285649]; CYP1A1 [PMID 12464242, 15576447, 19002106, 20423716, 20566340, 23628456 and 1 more]; CYP1A2 [PMID 8509425, 12401345, 12464242, 15155557, 15576447, 17097115 and 16 more]; EPHX1 [PMID 19131562, 21402133]; GSTT1 [PMID 15051535, 15935803]; INS [PMID 19900514, 26739624]; PON1 [PMID 16175651, 31870919, 32198085].
CYP2E1 catalyses a step that precedes the step catalysed by ADH1B [PMID 1537826, 2296157, 8853285, 9823300, 12071861, 15987839 and 3 more]; AGT [PMID 17666345, 18845238]; ALDH1A1 [PMID 10620320, 10998257, 12616643, 17084996, 17084997, 18845238 and 2 more]; ALDH1B1 [PMID 7779080, 8627510, 18845238]; ALDH2 [PMID 8512495, 8627510, 8850269, 9273829, 10631996, 10780266 and 12 more]; ALDH3A1 [PMID 8627510, 10620320, 12616643, 17084996, 17084997, 18845238 and 1 more]; ALDH9A1 [PMID 10620320, 12616643, 17084996, 17084997, 18845238, 18940187]; COMT [PMID 11160877, 15051535, 24141029, 31870919, 32198085]; CYP2C8 [PMID 28478157, 31629065]; CYP2C9 [PMID 28478157, 31629065]; CYP2D6 [PMID 28478157, 31629065]; CYP3A4 [PMID 28478157, 31629065]; GPX1 [PMID 8428933, 15184668, 25061110]; GPX2 [PMID 8428933, 25061110]; GSTA1 [PMID 8886613, 9084911, 10573527, 15946636]; GSTA2 [PMID 9084911, 9877184, 10573527, 15946636, 28478157, 31629065]; GSTA4 [PMID 10573527, 14727915, 28478157, 31629065]; GSTM1 [PMID 2049229, 3395122, 3584929, 6095330, 6713598, 7826396 and 11 more]; GSTM2 [PMID 8924604, 10573527, 10858281, 28478157, 31629065]; GSTM3 [PMID 9545290, 10573527]; GSTM4 [PMID 28478157, 31629065]; GSTP1 [PMID 2049229, 3395122, 3584929, 6713598, 7826396, 8354023 and 12 more]; GSTT1 [PMID 2049229, 3395122, 3584929, 6713598, 8354023, 8387297 and 6 more]; GSTZ1 [PMID 1846734, 10573527, 25061110]; IFNG [PMID 18845238, 28242320, 34352350].
CYP2E1 catalyses a step that precedes the step catalysed by IL1B [PMID 10498651, 18845238, 22222162]; INS [PMID 18845238, 20960276, 26364587]; MPO [PMID 1666626, 10573527, 10994872, 15051535, 18845238, 25061110 and 2 more]; NOS3 [PMID 18845238, 20562903]; NQO1 [PMID 29281794, 31629065]; NQO2 [PMID 29281794, 31629065]; PTH [PMID 15891005, 19028543]; SOD1 [PMID 19243126, 25061110]; SOD2 [PMID 22429591, 25061110]; SULT1A1 [PMID 15051535, 17433394]; SULT1A2 [PMID 15051535, 17433394, 21343587]; SULT1A3 [PMID 15051535, 17433394]; SULT1C2 [PMID 15051535, 17433394]; TNF [PMID 18845238, 32613688]; UGT1A1 [PMID 9241656, 15155549]; UGT1A6 [PMID 9241656, 15155549]; UGT1A9 [PMID 9241656, 15155549]; UGT2B15 [PMID 9241656, 15155549]; UGT2B7 [PMID 9241656, 15155549]; VDR [PMID 15883634, 16048257, 19028543].
CYP2E1 changes the state of ABCC1 [PMID 10573527, 15579473]; AKR1B1 [PMID 10573527, 11306073]; AKT1 [PMID 25061110, 30296409]; ALB [PMID 8831264, 10511253, 10573527, 11334365, 15051535, 22366341 and 3 more]; ALDH3B1 [PMID 18845238, 20699116]; ALG2 [PMID 18997320, 19028543]; ALOX5 [PMID 7577949, 19028543]; ALPP [PMID 16815919, 19028543]; AMY1A [PMID 25061110, 32714076]; ANXA5 [PMID 11578147, 16076491, 19028543]; AOC1 [PMID 12072962, 19028543]; APP [PMID 22906069, 25061110, 25211009]; AS3MT [PMID 10573527, 22955273, 25061110, 25349987, 27721063]; ATF2 [PMID 15051535, 23288922, 23791922]; ATF4 [PMID 10573527, 24515801]; ATM [PMID 25061110, 30296409]; ATP5PF [PMID 10498651, 15949477, 18845238, 22222162]; ATP7A [PMID 21242307, 25061110]; ATP7B [PMID 21242307, 25061110]; BACH1 [PMID 15051535]; BCL2 [PMID 10498651, 17136320, 18845238, 22222162]; BECN1 [PMID 20525898, 25061110]; BID [PMID 10498651, 10573527, 15051535, 15126337, 15799720, 16157298 and 14 more]; BRD4 [PMID 24759736, 25061110]; CALM1 [PMID 15381065, 15628869, 19028543].
CYP2E1 changes the state of CAPN1 [PMID 19028543, 31398423]; CASP1 [PMID 15051535, 36646296]; CASP3 [PMID 9989825, 10222263, 10498651, 10573527, 10936186, 12140745 and 62 more]; CASP4 [PMID 15051535, 24053669]; CASP7 [PMID 10222263, 10573527, 15051535, 18845238, 19064679, 24515801 and 2 more]; CASP8 [PMID 10573527, 15051535, 23288922, 24515801]; CASP9 [PMID 12626342, 15051535, 15777082, 15876423, 20878536, 22302391 and 7 more]; CASR [PMID 19028543]; CAV1 [PMID 21705337, 25061110, 25512378]; CAVIN1 [PMID 21705337, 25061110]; CCL2 [PMID 10573527, 10919993, 15051535, 18303122, 20946948, 22302391 and 4 more]; CCL21 [PMID 25061110, 33491125]; CCL25 [PMID 25061110, 33491125]; CCL26 [PMID 25061110, 33491125]; CCL5 [PMID 10573527, 10919993, 13678430, 18845238, 21963154, 25061110]; CD59 [PMID 12361925, 17045307, 25061110]; CDH1 [PMID 18791180, 25061110]; CDH5 [PMID 24211779, 25061110]; CDK5R1 [PMID 18242949, 19028543]; CDKN1A [PMID 25061110, 29486183]; CEBPB [PMID 9378980, 25061110]; CLU [PMID 21242307, 25061110]; CP [PMID 17242517, 19028543]; CPNE1 [PMID 1302044, 18951874]; CREB1 [PMID 15051535, 23288922].
CYP2E1 changes the state of CSF2 [PMID 1302044, 12070353, 14619338, 15051535, 18845238, 23559866]; CTNNB1 [PMID 15051535, 24211779, 25061110, 28886972]; CXCL1 [PMID 25061110, 33491125]; CXCL10 [PMID 13678430, 18845238]; CXCL12 [PMID 15051535, 23559866]; CXCL5 [PMID 25061110, 33491125]; CXCL6 [PMID 25061110, 33491125]; CXCL8 [PMID 1302044, 8969274, 10573527, 10919993, 12070353, 15051535 and 16 more]; CYCS [PMID 10222263, 10356289, 10358093, 18845238, 20525898, 25061110]; CYP1A2 [PMID 16243959, 32278787]; CYP3A4 [PMID 10573527, 18206979]; DKK4 [PMID 25061110, 33491125]; EDN1 [PMID 14623829, 20021702, 25061110]; EGFR [PMID 22222162]; EIF4E [PMID 9545260, 25061110]; EIF4EBP1 [PMID 9545260, 25061110]; ESR1 [PMID 12495555, 18824010]; ESR2 [PMID 12495555, 16243959, 18824010, 22989670]; F8 [PMID 11513607, 19028543]; FGF2 [PMID 8849686, 25061110]; FGFR1 [PMID 8849686, 25061110]; FN1 [PMID 15086456, 25061110]; FOS [PMID 15051535, 23791922]; GABBR1 [PMID 15627515, 19028543]; GABBR2 [PMID 15627515, 19028543].
CYP2E1 changes the state of GAPDH [PMID 10573527, 21827172]; GAST [PMID 9277405, 19028543]; GATA1 [PMID 15051535, 37329354]; GATA2 [PMID 15051535, 37329354]; GSTA1 [PMID 10573527, 12147362]; GSTA3 [PMID 10573527, 15454730, 15595823]; GSTM1 [PMID 10573527, 22085405]; GSTZ1 [PMID 9396740, 10573527, 11327815, 12852784, 15173170]; GUCY1A1 [PMID 18845238]; GUCY1B1 [PMID 18845238]; HBA1 [PMID 15051535, 37329354]; HBB [PMID 11948819, 15051535, 22366341, 37329354]; HBD [PMID 15051535, 37329354]; HBG1 [PMID 15051535, 37329354]; HBG2 [PMID 15051535, 37329354]; HBM [PMID 15051535, 37329354]; HBP1 [PMID 15051535, 37329354]; HM13 [PMID 1302044, 18951874]; HMGB1 [PMID 17513788, 25061110]; HMOX1 [PMID 21552291, 25061110]; HPRT1 [PMID 7508562, 18845238, 22303861, 22539617, 25061110, 25243916 and 2 more]; HRAS [PMID 9345283, 10573527, 15051535, 26047893]; HSPA1A [PMID 17513788, 25061110]; ICAM1 [PMID 25061110, 28214884]; IDO1 [PMID 16834326, 18845238].
CYP2E1 changes the state of IFNG [PMID 10573527, 13678430, 17079650, 18214930, 18845238]; IKBKG [PMID 25061110, 30296409]; IL10 [PMID 10573527, 13678430, 15051535, 18214930, 18845238, 23559866 and 2 more]; IL12A [PMID 1302044, 15569413]; IL12B [PMID 1302044, 15569413]; IL13 [PMID 1302044, 10573527, 16083514, 17079650, 18214930]; IL15 [PMID 15051535, 23559866]; IL18 [PMID 1302044, 15051535, 18951874, 25061110, 36646296]; IL1A [PMID 15051535, 16522979]; IL1B [PMID 19028543, 21320518, 25061110, 29274434]; IL1R1 [PMID 16354686, 25061110]; IL1RN [PMID 15051535, 23559866]; IL2 [PMID 10498651, 18845238, 19028543, 21320518, 22222162, 22429591]; IL22 [PMID 25061110, 33491125]; IL4 [PMID 10573527, 18214930]; IL5 [PMID 13678430, 18845238]; IL6 [PMID 1302044, 9378980, 10022265, 10573527, 15051535, 15582351 and 14 more]; IL6ST [PMID 25061110, 33491125]; ITGB1BP2 [PMID 19028543, 23184943]; ITIH1 [PMID 16768462, 19028543]; ITIH2 [PMID 16768462, 19028543]; JUN [PMID 15051535, 23288922, 23791922]; KEAP1 [PMID 25061110, 25742418]; KRAS [PMID 12705718, 17384900]; LEF1 [PMID 15051535, 28886972].
CYP2E1 changes the state of LHB [PMID 25061110, 33491125]; LTC4S [PMID 1302044, 16083514]; MAP2K4 [PMID 16963249]; MAP2K7 [PMID 25061110, 28939911]; MAP3K5 [PMID 25061110, 28939911]; MAPK1 [PMID 32237978]; MAPK3 [PMID 32237978]; MARCO [PMID 18836211, 19028543]; MDM2 [PMID 21552291, 25061110]; MGP [PMID 18369157, 19028543]; MIF [PMID 25061110, 33491125]; MIR122 [PMID 15051535, 23791922]; MMP2 [PMID 10498651, 10573527, 11929863, 15051535, 15147517, 15531749 and 8 more]; MMP9 [PMID 10573527, 15051535, 15147517, 15531749, 17015178, 17669387 and 4 more]; MT1A [PMID 10548558, 18845238]; MTOR [PMID 25061110, 30296409]; MYD88 [PMID 16354686, 25061110]; NFE2L2 [PMID 15051535, 23290930, 24866057, 25061110, 29486183, 31501917 and 1 more]; NFKB1 [PMID 9378980, 9973483, 10022265, 10573527, 10799556, 11961005 and 3 more]; NFKB2 [PMID 10799556, 18845238]; NFKBIA [PMID 10799556, 18845238, 21347231, 25061110]; NOMO1 [PMID 1302044, 18951874]; NOS3 [PMID 19105596, 25061110]; NOTCH1 [PMID 25061110, 25108166]; OCLN [PMID 11054866, 19028543].
CYP2E1 changes the state of PARP1 [PMID 1302044, 9454737, 10498651, 10573527, 10811113, 11929631 and 40 more]; PCDH19 [PMID 18469813, 19028543]; PIK3C3 [PMID 20525898, 25061110]; PPP2CA [PMID 15051535, 23288922]; PRL [PMID 6197504, 19028543]; PRLR [PMID 6197504, 19028543]; PRNP [PMID 10498651, 18845238, 19697239, 22222162]; PTK2 [PMID 1302044, 9388267, 9706149, 9755104, 10498651, 10573527 and 97 more]; RELA [PMID 9378980, 9973483, 10022265, 10573527, 10799556, 11961005 and 4 more]; RIC3 [PMID 1302044, 18951874]; RXRA [PMID 31501917, 31875996]; RYR1 [PMID 15381065, 15628869, 19028543]; S100A13 [PMID 16766622, 19028543]; S100A2 [PMID 17239974, 19028543]; S100A8 [PMID 17050004, 19028543]; S100A9 [PMID 17050004, 19028543]; SELE [PMID 25061110, 28214884]; SELL [PMID 1302044, 9762784]; SIRT1 [PMID 10573527, 25061110, 25512378]; SOD1 [PMID 10573527, 15096637, 15620721, 19028543, 25061110, 31162603]; SP1 [PMID 19105596, 25061110]; SPP1 [PMID 25061110, 33491125]; SPTAN1 [PMID 11929631, 22366341]; SRC [PMID 15051535, 23290930]; SREBF2 [PMID 18032389, 25061110].
CYP2E1 changes the state of SST [PMID 1302044, 16601281]; SUGT1 [PMID 19028543, 23184943]; THRB [PMID 16243959, 18584933]; TJP1 [PMID 11054866, 19028543]; TK1 [PMID 18845238, 22303861, 28454271]; TNF [PMID 1302044, 7539275, 8162974, 10573527, 11726202, 13678430 and 10 more]; TNFAIP6 [PMID 16768462, 19028543]; TNFRSF1A [PMID 15550384, 25061110, 33491125]; TNFSF13B [PMID 25061110, 33491125]; TNNC1 [PMID 18212018, 19028543]; TOP2A [PMID 16243959, 22218491]; TP53 [PMID 10498651, 10573527, 12010862, 12705718, 12807757, 15240786 and 10 more]; TRAF6 [PMID 16354686, 25061110]; TTLL3 [PMID 1302044, 18951874]; UMOD [PMID 19028543, 35263610]; VCAM1 [PMID 25061110, 28214884]; VDAC1 [PMID 20937774, 25061110, 28343033]; VDAC2 [PMID 25061110, 29229420]; VEGFA [PMID 15051535, 19910455, 23559866, 25061110, 29124153]; WNT5A [PMID 19028543, 24658506]; XBP1 [PMID 15051535, 23885834, 24053669, 25061110].
CYP2E1 controls consumption of 1,1,1-Trichloro-2-(4-hydroxyphenyl)-2-(4-methoxyphenyl)ethane [PMID 9047321]; 1,1,1-trichloroethane [PMID 1664256]; 1,1-dichloroethene [PMID 10215634, 11356946, 15319346]; 1,2,3,5-tetrachlorobenzene [PMID 7747284]; 1,2,4-trichlorobenzene [PMID 7747284]; 1,2-dibromoethane [PMID 1664256, 10841534, 18350910]; 1,2-dichlorobenzene [PMID 7747284, 9817075]; 1,2-dichloroethane [PMID 1664256]; 1,4-dichlorobenzene [PMID 7747284, 9817075]; 2,3,5,6-tetrachlorophenol [PMID 7747284]; 2,6-dimethylaniline [PMID 11409937]; 2,6-dimethylnaphthalene [PMID 17156750]; 2-nitroanisole [PMID 15144223, 17159769, 21218109]; 2-nitrophenol [PMID 17159769, 20027144]; 4-(N-nitrosomethylamino)-1-(3-pyridyl)butan-1-one [PMID 12115524, 12920169, 25221795]; 4-nitrophenol [PMID 7601153, 8267643, 8531136, 8558417, 9065729, 9143349 and 17 more]; 6-Hydroxychlorzoxazone [PMID 19900514]; 7-ethoxycoumarin [PMID 18385292]; Hypaconitine [PMID 21550385]; N,N-diethyl-m-toluamide [PMID 11854147]; N,N-dimethylformamide [PMID 9817075, 10207612, 11305777]; N-Nitrosodi-n-propylamine [PMID 10910959]; N-Nitrosodiethanolamine [PMID 18616954]; N-Nitrosomethylethylamine [PMID 11600130]; N-Nitrosopyrrolidine [PMID 11774366].
CYP2E1 controls consumption of N-methylformamide [PMID 1538706]; N-nitrosodiethylamine [PMID 2655891, 11774366]; N-nitrosodimethylamine [PMID 2655891, 3113478, 8194125, 11181492, 11600130, 11960914 and 8 more]; N-nitrosomorpholine [PMID 11774366]; N-nitrosopiperidine [PMID 11774366]; Notopterol [PMID 32198085]; Sudan I [PMID 17159775]; acetaldehyde [PMID 10826103]; acetic acid [PMID 21933969]; acetone [PMID 1537826, 8627510, 8853285, 15576447, 16037240]; acrylamide [PMID 19131562, 29748789]; acrylonitrile [PMID 1664256]; amodiaquine [PMID 31629065]; aniline [PMID 8819299, 8858968, 9195021, 12464242, 18038910, 18291569 and 3 more]; benzene [PMID 1664256, 1739413, 3416296, 8211999, 8461037, 8560479 and 15 more]; bisphenol A [PMID 15051535, 23470418]; bisphenol F [PMID 23470418]; bromodichloromethane [PMID 11295256, 12076521, 12076522, 18350910, 23438451]; bromoethene [PMID 1664256]; buta-1,3-diene [PMID 15470755]; caffeine [PMID 1302044, 14586387]; chelidonine [PMID 10573527]; chlorobenzene [PMID 9817075]; chloroethene [PMID 497175, 1664256, 7871537, 17710613, 18350910, 18420361 and 1 more]; chloroform [PMID 1664256, 18350910].
CYP2E1 controls consumption of chloromethane [PMID 1664256]; chlorzoxazone [PMID 7747284, 8558417, 8858968, 9817075, 9825833, 10207612 and 34 more]; coumarin [PMID 15196988, 15665333, 34334558]; diaziquone [PMID 25061110]; dichloromethane [PMID 1664256]; diquat [PMID 25061110]; dodecanoic acid [PMID 12464242]; dronedarone [PMID 29616291]; ellipticine [PMID 22917556]; estragole [PMID 19920071]; ethanol [PMID 409715, 3675576, 7562599, 8627510, 9028626, 9884161 and 14 more]; felbamate [PMID 35786679]; geraniol [PMID 18824010]; halothane [PMID 8637342, 9103523, 10805064, 11684365, 12464242, 12803597]; hexane [PMID 16484137]; isoniazide [PMID 17950035]; lamotrigine [PMID 19961160]; m-xylene [PMID 8558417, 10353308, 17156750, 18247580]; methamphetamine [PMID 16038959]; methoxyflurane [PMID 7879937]; midazolam [PMID 17590308]; o-anisidine [PMID 15828049, 16601807]; o-xylene [PMID 8558417, 17156750]; p-cresol [PMID 16174805]; p-xylene [PMID 8558417, 17156750, 18247580].
CYP2E1 controls consumption of paracetamol [PMID 10741631, 12464242, 15576447, 19002106, 20423716, 20566340 and 1 more]; paraquat [PMID 25061110]; parathion [PMID 12669189]; pentachlorobenzene [PMID 7747284]; pentachlorophenol [PMID 7747284]; phenanthrene [PMID 19766613]; primaquine [PMID 19616568]; quinoline [PMID 8824525]; rac-1,2-dichloropropane [PMID 1664256]; sevoflurane [PMID 7879937]; styrene [PMID 1664256, 12464798, 12746132, 12893075, 16125881, 16872732 and 3 more]; tetrachloroethene [PMID 29897530]; tetrachloromethane [PMID 7601153, 8531136, 10731522, 15797236, 15962327, 18350910]; tetrachlorophenol [PMID 7747284]; theobromine [PMID 10215755]; theophylline [PMID 15948934, 15985363, 16841220]; toluene [PMID 8461037, 8558417, 12464242, 18350910, 20033806]; trichloroethene [PMID 1664256, 1739413, 7871537, 8461037, 10774820, 10841534 and 5 more]; urethane [PMID 1664256]; vanoxerine [PMID 11502731]; vinyl carbamate [PMID 1664256, 11181492].
CYP2E1 controls expression of ACSL4 [PMID 33017621]; BAD [PMID 16963249]; COL1A2; CYP1A1 [PMID 12147272]; CYP2A6 [PMID 22530035]; DBN1 [PMID 28385499]; FXN [PMID 33017621]; GCLC [PMID 19133322]; GPX4 [PMID 33017621]; H2AX [PMID 36997055]; HBG2; IL1B [PMID 15576237]; KLF6 [PMID 22486562]; KRT18 [PMID 17034788]; KRT8 [PMID 17034788]; PPARA [PMID 28385499]; SLC7A11 [PMID 33017621]; SYP [PMID 28385499]; VDAC2 [PMID 33017621].
CYP2E1 controls production of (2-hydroxyphenyl)acetic acid [PMID 34334558]; 1,4-naphthoquinone [PMID 16243959]; 1-naphthol [PMID 16243959]; 2-naphthol [PMID 16243959]; 2-nitrophenol [PMID 11409192]; 4-nitrocatechol [PMID 31870919, 32198085]; 6-Hydroxychlorzoxazone [PMID 12401345, 15155557, 21915887, 23669205, 26739624, 28438436 and 2 more]; N,N-dimethylformamide [PMID 31501917]; N-acetyl-1,4-benzoquinone imine [PMID 10741631, 20166895, 20404090, 20566340, 24552538, 24661219]; N-acetyl-S-phenyl-L-cysteine [PMID 15051535]; acetaldehyde [PMID 409715, 3675576, 8627510, 9028626, 9884161, 10620320 and 3 more]; benzene-1,2,4-triol [PMID 15051535]; catechol [PMID 15051535]; citral [PMID 18824010]; glutathione [PMID 10573527]; hydrogen peroxide [PMID 25061110]; hydroquinone [PMID 15051535]; muconic acid [PMID 15051535]; nitric oxide [PMID 18845238]; phenol [PMID 11701230, 15051535]; reactive oxygen species [PMID 10498651, 18845238, 22222162]; styrene oxide [PMID 22366341]; theobromine [PMID 1302044]; theophylline [PMID 1302044]; trans-1,2-dihydronaphthalene-1,2-diol [PMID 16243959].
CYP2E1 controls production of trichloroacetic acid [PMID 29897530].
CYP2E1 has its expression controlled by AHR [PMID 28673560]; ARNT [PMID 28673560]; HECTD4 [PMID 35713687]; PPP2CA [PMID 30567741]; PPP2R5A [PMID 30567741]; TNF [PMID 36997055].
CYP2E1 has its state changed by CES1 [PMID 20097249, 24924949]; CXCL8 [PMID 25435355, 28238931]; HSPA1A [PMID 25435355, 31730894]; PON1 [PMID 16175651, 24924949].
CYP2E1 is affected by (+)-catechin [PMID 21352821, 24763279]; (+)-taxifolin [PMID 17541156]; (-)-epigallocatechin 3-gallate [PMID 24508477]; (-)-trans-epsilon-viniferin [PMID 12818727]; (R,R,R)-alpha-tocopherol [PMID 26332274, 28062356]; (S)-naringenin [PMID 33007396]; 1,2-dichloroethylene [PMID 9344893, 9458004, 9671540, 15205388, 20127315, 32199159]; 1,3,5-trimethylbenzene [PMID 33269480]; 17beta-estradiol [PMID 19484750, 20106945, 22837389]; 1H-pyrazole [PMID 3113478, 3782137, 8074729, 8734847, 9698299]; 2,2',4,4'-Tetrabromodiphenyl ether [PMID 26808241]; 2,3,7,8-tetrachlorodibenzodioxine [PMID 16054898, 16120747, 17949056, 18796159, 19692669, 19770486 and 13 more]; 2-(2-amino-3-methoxyphenyl)chromen-4-one [PMID 22486562]; 3,3',4,4',5-pentachlorobiphenyl [PMID 19692669, 23196670, 28673560]; 3-methylcholanthrene [PMID 7493548, 8734847, 28673560, 30503582]; 4-nitrophenol [PMID 1356728, 10215755]; 5-(2-chloroethyl)-4-methylthiazole [PMID 7601153, 10751552, 16054987, 16330492, 16963249, 26599973]; 5-methoxy-N,N-diisopropyltryptamine [PMID 26599973]; 5-methyltryptamine [PMID 26599973]; 8-Br-cAMP [PMID 22079614]; Aflatoxin G1 [PMID 36997055]; Aroclor 1254 [PMID 8471063, 17851650]; Arsenic [PMID 18414638]; Arsenic Trioxide [PMID 17530438]; CGP 52608 [PMID 28238834].
CYP2E1 is affected by CH-223191 [PMID 28673560]; CHIR 99021 [PMID 26259606]; D-penicillamine [PMID 22843330]; Diallyl sulfide [PMID 7956723, 9877205, 12060674, 12086689, 15974642, 17034788 and 9 more]; Dipropyl sulfide [PMID 18339364]; Eicosapentaenoic Acid [PMID 16978661]; GW 4064 [PMID 30611723]; Glutathione ethyl ester [PMID 16872732, 22486562]; Gold [PMID 36057382]; L-ascorbic acid [PMID 17512695]; Lasiocarpine [PMID 32234424]; Licochalcone A [PMID 26100226]; N(alpha)-methyl-L-tryptophan [PMID 31054353]; N,N-diethyl-m-toluamide [PMID 27091632]; N,N-diisopropyltryptamine [PMID 26599973]; N,N-dimethylformamide [PMID 10547960, 29984871]; N-Nitrosopyrrolidine [PMID 32234424]; N-acetyl-L-cysteine [PMID 35713687]; N-nitrosodimethylamine [PMID 8531136, 24561005]; NADP [PMID 11181492]; Notopterol [PMID 32198085]; O-methyleugenol [PMID 32234424]; Omeprazole [PMID 15802389, 36243147]; PhIP [PMID 29362861]; S-(1,2-dichlorovinyl)-L-cysteine [PMID 37544576].
CYP2E1 is affected by S-Adenosyl-L-methionine [PMID 15763544]; S-butyl-DL-homocysteine (S,R)-sulfoximine [PMID 10498651, 22486562]; SB 203580 [PMID 22486562]; SB-202190 [PMID 28385499]; Shikonin [PMID 28941798]; Tenofovir [PMID 17162464]; Tetrachlorobisphenol A [PMID 31326446]; Thiocarbamates [PMID 29984871]; Trolox [PMID 9143349]; U0126 [PMID 28385499]; Vitamin E [PMID 10498651, 22486562]; acetonitrile [PMID 9143349]; acrylamide [PMID 17267090, 24508477, 28606764, 28959563, 32763439, 33545342]; aflatoxin B1 [PMID 19770486, 20106945, 22100608, 27153756]; alcohol [PMID 24025710]; alizarin [PMID 12379470]; all-trans-retinoic acid [PMID 8531136]; alpha-linolenic acid [PMID 16978661]; alpha-methyltryptamine [PMID 26599973]; amitrole [PMID 12464242]; aniline [PMID 12814958, 15306208]; anthra[1,9-cd]pyrazol-6(2H)-one [PMID 22486562]; apigenin [PMID 29753067]; arachidonic acid [PMID 16978661, 17034788, 22486562]; baicalein [PMID 29753067].
CYP2E1 is affected by benzene [PMID 12919724, 12928149, 17157166, 18952161, 28823944, 30567741 and 2 more]; benzo[a]pyrene [PMID 16269432, 19770486, 19889059, 20127859, 21383588, 25435355 and 2 more]; benzo[b]fluoranthene [PMID 16269432]; beta-naphthoflavone [PMID 19969063, 22258563, 30373287]; biotin [PMID 9143349]; biphenyl-4-amine [PMID 33847444]; bis(2-ethylhexyl) phthalate [PMID 31163220]; bucladesine [PMID 8531136]; cadmium atom [PMID 21120746]; cadmium dichloride [PMID 12566070]; carbaryl [PMID 22634058]; carbon monoxide [PMID 15036350]; chenodeoxycholic acid [PMID 27174168]; chlorfluazuron [PMID 22634058]; chloroethene [PMID 15211785, 17710613]; chlorpromazine [PMID 15135088]; chlorpyrifos [PMID 22634058]; chlorzoxazone; cimetidine [PMID 22733800]; clothianidin [PMID 32201337]; colforsin daropate hydrochloride [PMID 37544576]; corticosterone [PMID 35301062]; curcumin [PMID 24508477]; cycloheximide [PMID 8531136, 9143349]; cyclosporin A [PMID 20106945, 23830897, 27989131].
CYP2E1 is affected by cypermethrin [PMID 18420780, 22634058]; cyproconazole [PMID 29995386, 33150952]; desipramine [PMID 15135088]; diallyl disulfide [PMID 18339364, 19325051]; dibenz[a,h]anthracene [PMID 16269432]; diclofenac [PMID 28960974]; dicoumarol [PMID 22486562]; diethyldithiocarbamic acid [PMID 1356728, 1664256, 8558417, 8560479, 8819299, 9103523 and 5 more]; dihydroxyacetone [PMID 32506039]; dimethyl sulfoxide [PMID 3113478, 8074729, 9143349, 12147272, 12843640, 30262279 and 1 more]; diosmetin [PMID 28867436]; dioxygen [PMID 19695866, 33811995]; dipropyl disulfide [PMID 18339364]; disulfiram [PMID 1664256, 8637342, 9393675, 10805064, 19616568, 20470765 and 2 more]; docosahexaenoic acid [PMID 16963249, 16978661]; endosulfan [PMID 26159488, 28673560]; enfuvirtide [PMID 15656696]; enilconazole [PMID 32201337]; erastin [PMID 33017621]; ethambutol [PMID 24910189]; ethanol [PMID 3113478, 3416296, 3782137, 7562599, 7587954, 7601153 and 76 more]; ethyl methanesulfonate [PMID 23649840]; ethylene glycol bis(2-aminoethyl)tetraacetic acid [PMID 9143349]; ethylenediaminetetraacetic acid [PMID 9143349]; farnesol [PMID 30611723].
CYP2E1 is affected by fenitrothion [PMID 22634058]; fenvalerate [PMID 22634058]; ferrostatin-1 [PMID 33017621]; fipronil [PMID 27091632]; flame retardant [PMID 26808241]; fluoranthene [PMID 16269432]; fluorotelomer alcohol [PMID 35121066]; fluphenazine [PMID 15135088]; fomepizole [PMID 3113478, 3782137, 8074729, 8531136, 9103523, 9143349 and 8 more]; fulvestrant [PMID 29362861]; glutathione [PMID 16872732]; glycerol [PMID 9143349]; glycine betaine [PMID 21352821]; hemin [PMID 19325051]; hexachlorocyclohexane [PMID 20035023]; hydroquinone [PMID 23202692, 30567741]; indole-3-methanol [PMID 17582584]; iron(III) citrate [PMID 24025710]; iron(III) nitrilotriacetate [PMID 17034788]; isatin [PMID 15056799]; isoniazide [PMID 3113478, 8074729, 9065729, 15205388, 15763544, 24929095]; isoproturon [PMID 22634058]; ketoconazole [PMID 15618748]; leupeptin [PMID 9143349]; linoleic acid [PMID 16978661].
CYP2E1 is affected by lipopolysaccharide [PMID 16235733, 22777745]; m-xylene [PMID 33269480]; malathion [PMID 22634058]; mancozeb [PMID 31096615]; menadione [PMID 22486562]; methapyrilene [PMID 28935588, 30467583]; methyltestosterone [PMID 27344345]; monocrotophos [PMID 21445290, 22733800]; myricetin [PMID 29753067]; naphthalene [PMID 20500019]; obeticholic acid [PMID 27939613]; octadecanoic acid [PMID 26739624]; oleic acid [PMID 30611723]; oltipraz [PMID 10775323]; orphenadrine [PMID 9241656]; paracetamol [PMID 12958197, 15576447, 16393943, 17126469, 18798224, 19002106 and 20 more]; pentachlorophenol [PMID 25243916]; perfluorononanoic acid [PMID 32588087]; perfluorooctane-1-sulfonic acid [PMID 21964418, 32588087, 35121066, 36864359]; perfluorooctanoic acid [PMID 17681415, 35121066, 35548680]; pesticide [PMID 30248838]; phenethyl isothiocyanate [PMID 10616189, 17582584]; phenobarbital [PMID 35881160]; phenthoate [PMID 22634058]; phenytoin [PMID 18206661].
CYP2E1 is affected by phorbol 13-acetate 12-myristate [PMID 8531136, 8798623, 9143349]; polyphenol [PMID 19778255]; prochloraz [PMID 20035023]; profenofos [PMID 22634058]; pyridine [PMID 1379807, 1610360, 1968335, 2241968, 7587954, 8074729 and 7 more]; pyrrolidine dithiocarbamate [PMID 36997055]; quercetin [PMID 16963249, 18420780, 19325051, 28232125, 29753067]; rifampicin [PMID 18071298, 22258563, 22733800, 30503582]; safrole [PMID 15778010]; satraplatin [PMID 24882083]; senecionine [PMID 26100227]; silibinin [PMID 19778255]; sirolimus [PMID 33017621]; skatole [PMID 28571685]; sodium arsenite [PMID 17350061, 17451858, 29301061]; styrene [PMID 16418063, 18202523, 21030303]; tebuconazole [PMID 30458266]; tetrachloromethane [PMID 8531136, 9143349, 17710613, 25445725, 25899501]; thiacloprid [PMID 32201337]; thioridazine [PMID 15135088]; thiostrepton [PMID 22321511]; toluene [PMID 12919724, 16581535, 25963742, 30910524, 32437847, 33269480]; trans-cinnamic acid [PMID 15072549]; tranylcypromine [PMID 15155557]; trichloroethene [PMID 8620572, 17710613].
CYP2E1 is affected by tryptamines [PMID 26599973]; usnic acid [PMID 21953288, 22777745]; valproic acid [PMID 17381134, 29154799, 29501571, 33007364, 35594946]; vinyl carbamate [PMID 11181492]; wortmannin [PMID 22486562]; zinc protoporphyrin [PMID 19325051]; zinc sulfate [PMID 12566070].
CYP2E1 is in a complex with RORA.